Pathway figure: Following the cytokine signaling pathway to leukemogenesis: a chronology
Paper: Following the cytokine signaling pathway to leukemogenesis: a chronology. Kendall A. Smith, et al. J Clin Invest. 2008 Nov 3;118(11):3564-3573. PMC2575728, Figure 2
Automatic matches of the figure's words to Homo sapiens gene names (unchecked): EPOR, IL2RA, JAK1, JAK3, JAK2, LCK, REL

Caption: The TCR activates cytoplasmic kinases (including Lck, ZAP-70, and PLCγ), which signal via intermediates to induce the activation of members of three distinct families of transcription factors, Rel, activator protein–1 (AP1), and nuclear factor of activated T cells (NFAT). These transcription factors then coordinate the expression of the genes encoding IL-2 and the subunits of IL-2R, thereby rendering the cell competent to progress through the cell cycle. Heteromeric cytokine receptors, here represented by IL-2R, are composed of two or three distinct transmembrane chains. Binding of the cytokine to the external receptor chain domains brings the cytoplasmic domains into close enough proximity for their respective receptor-associated JAK molecules to initiate signaling. Subsequently, the activated STAT dimers translocate to the nucleus and initiate transcription of genes encoding proteins such as cyclin D2 (Cyc D) to promote progression beyond the R-point and also genes encoding cell-survival proteins, such as Bcl-XL. By comparison, homomeric receptors already have the same bound JAK molecules in close proximity, and ligand binding readily initiates signaling by promoting transphosphorylation of JAK2, the receptor chains, and eventually STAT5. G-CSFR, G-CSF receptor; EpoR, erythropoietin receptor; TpoR, thrombopoietin receptor.
